DZIP C2H2-type zinc-finger protein
Organism: Homo sapiens
Source: UniProt family, family

Members (2):
- DZIP1, DZIP1L